Curated chemical-gene interactions, Comparative Toxicogenomics Database
Organism: Homo sapiens

Effects on cell and tissue processes:
- the compound results in increased apoptotic chromosome condensation, in HeLa Cells (PMID 17229739)
- the compound results in increased nuclear fragmentation involved in apoptotic nuclear change, in HeLa Cells (PMID 17229739)
- the compound results in increased positive regulation of apoptotic process, in HeLa Cells (PMID 17229739)

Compound: alpha-xenorhabdolysin, Xenorhabdus nematophila (MeSH C519450)
